Organism: Clostridium perfringens (strain ATCC 13124 / DSM 756 / JCM 1290 / NCIMB 6125 / NCTC 8237 / Type A)

Sub-pathway: XMP from xanthine
Step 1 of 1: Xanthine phosphoribosyltransferase 1, gene xpt1 (CPF_0319), UniProt Q0TUB1, EC 2.4.2.22
  XMP + diphosphate = xanthine + 5-phospho-alpha-D-ribose 1-diphosphate [RHEA:10800]
  Location: Cytoplasm
  Function: Converts the preformed base xanthine, a product of nucleic acid breakdown, to xanthosine 5'-monophosphate (XMP), so it can be reused for RNA or DNA synthesis.
  Evidence for the pathway: by sequence model
Step 1 of 1: Xanthine phosphoribosyltransferase 2, gene xpt2 (CPF_1498), UniProt Q0TQZ9, EC 2.4.2.22
  XMP + diphosphate = xanthine + 5-phospho-alpha-D-ribose 1-diphosphate [RHEA:10800]
  Location: Cytoplasm
  Function: Converts the preformed base xanthine, a product of nucleic acid breakdown, to xanthosine 5'-monophosphate (XMP), so it can be reused for RNA or DNA synthesis.
  Evidence for the pathway: by sequence model

Pathway: XMP biosynthesis via salvage pathway (purine metabolism) in Clostridium perfringens (strain ATCC 13124 / DSM 756 / JCM 1290 / NCIMB 6125 / NCTC 8237 / Type A).
